ModelSEED biochemistry: EC 1.20.9

3 reactions.

rxn14036 | arsenite:azurin oxidoreductase | H2O + Arsenite + 2 Oxidized azurin <=> 3 H+ + Arsenate + 2 Reduced azurin | EC 1.20.9.1; KEGG R05751; Rhea 18701, 18702, 18703, 18704
rxn17216 | arsenate reductase (azurin) | H2O + Arsenite + 2 Oxidized-Azurins <=> 3 H+ + Arsenate + 2 Reduced-Azurins | EC 1.20.9.1; MetaCyc 1.20.98.1-RXN; also called arsenite oxidase (ambiguous); arsenite:azurin oxidoreductase; not balanced as written (CI:2)
rxn44214 | unnamed reaction | 3 H+ [outside] + Arsenate [outside] + 2 Reduced-Azurins [inside] <=> H2O [outside] + Arsenite [outside] + 2 Oxidized-Azurins [inside] | EC 1.20.9.1; MetaCyc 1.20.98.1-RXN; not balanced as written (CI:-2)